Limonene and pinene degradation (ec00903)

Organism: Escherichia coli K-12 MG1655
Source: ECMDB

Proteins:
Fatty acid oxidation complex subunit alpha (fadB, b3846, P21177); Fatty acid oxidation complex subunit alpha_ (fadJ, b2341, P77399); Probable enoyl-CoA hydratase paaF (paaF, b1393, P76082); Probable enoyl-CoA hydratase paaG (paaG, b1394, P77467)

Metabolites:
2-(1,2-Epoxy-1,2-dihydrophenyl)acetyl-CoA; 2-Oxepin-2(3H)-ylideneacetyl-CoA; Water; trans-2,3-Dehydroacyl-CoA

Reactions of these enzymes among the pathway's metabolites:
1. 2-(1,2-Epoxy-1,2-dihydrophenyl)acetyl-CoA <=> 2-Oxepin-2(3H)-ylideneacetyl-CoA; enzyme: Probable enoyl-CoA hydratase paaG (paaG)